Kinetic measurements of one enzymatic reaction
Escherichia coli: galactokinase (EC 2.7.1.6), galK (P0A6T3). Source: Studies on the substrate specificity of Escherichia coli galactokinase (PMID 12816414).
  forward direction; rate law Michaelis-Menten; recombinant; pH 7.5, 30 °C; concentration(ATP) 0.01 M, concentration(unknown compound) 5.6e-06 M, concentration(D-Galactosamine) 0 to 0.008 M, kcat 0.195 s^-1, Km(D-Galactosamine) 0.0029 M
Vicia faba: galactokinase (EC 2.7.1.6). Source: Galactokinase of Vicia faba seeds (PMID 6617655).
  forward direction; tissue seed; rate law Michaelis-Menten; pH 7.3, 25 °C; Km(D-Galactosamine) 0.0012 M, concentration(D-Galactosamine) 0.0001 to 0.01 M, concentration(ATP) 0.0025 M, Vmax 4.333e-05 mol s^-1 g^-1

Reaction: ATP + D-Galactosamine <-> ADP + D-Galactosamine 1-phosphate (SABIO-RK)